Protein Phosphatases and Associated Proteins
KEGG BRITE hierarchy ko01009

## Protein serine/threonine phosphatases
Phosphoprotein phosphatases (PPPs)
  Protein phosphatase-1
    Catalytic subunits
      K06269 PPP1C; serine/threonine-protein phosphatase PP1 catalytic subunit [EC:3.1.3.16]
    PP1-interacting proteins (PIPs)
      K08050 PPP1R1A; protein phosphatase 1 regulatory subunit 1A
      K15494 PPP1R1B, DARPP32; protein phosphatase 1 regulatory subunit 1B
      K17549 PPP1R1C; protein phosphatase 1 regulatory subunit 1C
      K16833 PPP1R2, IPP2; protein phosphatase inhibitor 2
      K07189 PPP1R3; protein phosphatase 1 regulatory subunit 3A/B/C/D/E
      K17453 PPP1R3F, R3F; protein phosphatase 1 regulatory subunit 3F
      K17550 PPP1R7, SDS22; protein phosphatase 1 regulatory subunit 7
      K13216 PPP1R8, NIPP1; nuclear inhibitor of protein phosphatase 1 [EC:3.1.4.-]
      K17551 PPP1R9; neurabin
      K17552 PPP1R10; protein phosphatase 1 regulatory subunit 10
      K17553 PPP1R11; protein phosphatase 1 regulatory subunit 11
      K06270 PPP1R12A, MYPT1; protein phosphatase 1 regulatory subunit 12A
      K12329 PPP1R12B, MYPT2; protein phosphatase 1 regulatory subunit 12B
      K17457 PPP1R12C, MBS85; protein phosphatase 1 regulatory subunit 12C
      K16823 TP53BP2, ASPP2; apoptosis-stimulating of p53 protein 2
      K17554 PPP1R13B, ASPP1; apoptosis-stimulating of p53 protein 1
      K12328 PPP1R14A, CPI17; protein phosphatase 1 regulatory subunit 14A
      K17555 PPP1R14B; protein phosphatase 1 regulatory subunit 14B
      K17556 PPP1R14C, KEPI; protein phosphatase 1 regulatory subunit 14C
      K17557 PPP1R14D, GBPI; protein phosphatase 1 regulatory subunit 14D
      K14019 PPP1R15A, GADD34; protein phosphatase 1 regulatory subunit 15A
      K17558 PPP1R15B, CREP; protein phosphatase 1 regulatory subunit 15B
      K17458 PPP1R16A, MYPT3; protein phosphatase 1 regulatory subunit 16A
      K17459 PPP1R16B, TIMAP; protein phosphatase 1 regulatory inhibitor subunit 16B
      K08067 PPP1R17, GSBS; protein phosphatase 1 regulatory subunit 17
      K17559 PPP1R18; phostensin
      K17560 URI1; unconventional prefoldin RPB5 interactor 1
      K17561 CCDC8; coiled-coil domain-containing protein 8
      K17562 PPP1R21, CCDC128, KLRAQ1; protein phosphatase 1 regulatory subunit 21
      K17563 CHCHD3; MICOS complex subunit MIC19
      K17564 CHCHD6; MICOS complex subunit MIC25
      K17495 CSMD; CUB and sushi domain-containing protein
      K14806 DDX31, DBP7; ATP-dependent RNA helicase DDX31/DBP7 [EC:5.6.2.7]
      K17565 PPP1R26; protein phosphatase 1 regulatory subunit 26
      K17566 PPP1R27; protein phosphatase 1 regulatory subunit 27
      K17567 ELFN1; protein phosphatase 1 regulatory subunit 28
      K17568 ELFN2; protein phosphatase 1 regulatory subunit 29
      K17569 GPATCH2; G patch domain-containing protein 2
      K17570 HYDIN; hydrocephalus-inducing protein
      K17571 PPP1R32; protein phosphatase 1 regulatory subunit 32
      K17572 ARFGEF3, KEPI; brefeldin A-inhibited guanine nucleotide-exchange protein 3
      K17573 LKAP, MARF1; meiosis arrest female protein 1
      K17574 PPP1R35; protein phosphatase 1 regulatory subunit 35
      K17575 PPP1R36; protein phosphatase 1 regulatory subunit 36
      K17576 PPP1R37, LRRC68; protein phosphatase 1 regulatory subunit 37
      K17577 SH2D4A; SH2 domain-containing protein 4A
      K12171 SH3RF, POSH; E3 ubiquitin-protein ligase SH3RF [EC:2.3.2.27]
      K12018 TRIM42; tripartite motif-containing protein 42
      K17578 ZCCHC9; zinc finger CCHC domain-containing protein 9
      K17579 PPP1R42, LRRC67; protein phosphatase 1 regulatory subunit 42
      K16518 AKAP1; A-kinase anchor protein 1, mitochondrial
      K16551 AKAP9, AKAP350; A-kinase anchor protein 9
      K16527 AKAP11; A-kinase anchor protein 11
      K28129 GSKIP; GSK3B-interacting protein
      K02085 APC; adenomatosis polyposis coli protein
      K11481 AURKA; aurora kinase A [EC:2.7.11.1]
      K11479 AURKB; aurora kinase B [EC:2.7.11.1]
      K02157 AXIN1; axin 1
      K02161 BCL2; apoptosis regulator Bcl-2
      K02163 BCLW; apoptosis regulator BCL-W
      K04570 BCL2L1, bcl-xL; Bcl-2-like 1 (apoptosis regulator Bcl-X)
      K10605 BRCA1; breast cancer type 1 susceptibility protein [EC:2.3.2.27]
      K17580 CASC1; cancer susceptibility candidate protein 1
      K11542 CASC5, KNL1; protein CASC5
      K04399 CASP9; caspase 9 [EC:3.4.22.62]
      K02186 CASP2; caspase 2 [EC:3.4.22.55]
      K12075 DLG2; discs large protein 2
      K21098 DLG3; discs large protein 3
      K13099 CD2BP2, PPP1R59; CD2 antigen cytoplasmic tail-binding protein 2
      K05867 CDC25C; M-phase inducer phosphatase 3 [EC:3.1.3.48]
      K11498 CENPE, KIF10; centromeric protein E
      K16725 CEP192; centrosomal protein CEP192
      K05016 CLCN7; chloride channel 7
      K17581 CNST; consortin
      K15502 ANKRD28; serine/threonine-protein phosphatase 6 regulatory ankyrin repeat subunit A
      K10642 DZIP3; E3 ubiquitin-protein ligase DZIP3 [EC:2.3.2.27]
      K03238 EIF2S2; translation initiation factor 2 subunit 2
      K15183 ELL; RNA polymerase II elongation factor ELL
      K04679 MADHIP, SARA; MAD, mothers against decapentaplegic interacting protein
      K11248 SH3GLB1; endophilin-B1
      K05725 PTK2, FAK; focal adhesion kinase 1 [EC:2.7.10.2]
      K17494 CSRNP; cysteine/serine-rich nuclear protein
      K08889 FER, TYK3; tyrosine-protein kinase Fer [EC:2.7.10.2]
      K17477 FARP1; FERM, RhoGEF and pleckstrin domain-containing protein 1
      K17478 FKBP15, WAFL; FK506-binding protein 15
      K03504 POLD3; DNA polymerase delta subunit 3
      K16198 YWHAG_H; 14-3-3 protein gamma/eta
      K04315 GPR12; G protein-coupled receptor 12
      K17479 GRXCR1; glutaredoxin domain-containing cysteine-rich protein 1
      K14966 HCFC1; host cell factor 1
      K11407 HDAC6; histone deacetylase 6 [EC:3.5.1.98]
      K09220 IKZF, ZNFN1A; IKAROS family zinc finger protein
      K06476 ITGA2B, CD41; integrin alpha 2B
      K04958 ITPR1; inositol 1,4,5-triphosphate receptor type 1
      K04960 ITPR3; inositol 1,4,5-triphosphate receptor type 3
      K01251 AHCY, ahcY; adenosylhomocysteinase [EC:3.13.2.1]
      K11446 KDM5, JARID1; [histone H3]-trimethyl-L-lysine4 demethylase [EC:1.14.11.67]
      K04879 KCNA6, KV1.6; potassium voltage-gated channel Shaker-related subfamily A member 6
      K04920 KCNK10, K2P10.1; potassium channel subfamily K member 10
      K08898 LMTK2; lemur tyrosine kinase 2 [EC:2.7.10.1]
      K02932 RP-L5e, RPL5; large subunit ribosomal protein L5e
      K17480 AATK, LMTK1; lemur tyrosine kinase 1 [EC:2.7.10.1]
      K08899 LMTK3; lemur tyrosine kinase 3 [EC:2.7.10.1]
      K10429 MAP1; microtubule-associated protein 1
      K02210 MCM7, CDC47; DNA replication licensing factor MCM7 [EC:5.6.2.3]
      K04603 GRM1; metabotropic glutamate receptor 1
      K04608 GRM6; metabotropic glutamate receptor 6
      K04609 GRM7; metabotropic glutamate receptor 7
      K04610 GRM8; metabotropic glutamate receptor 8
      K17582 MKI67; antigen KI-67
      K14559 MPP10; U3 small nucleolar RNA-associated protein MPP10
      K10356 MYO1; myosin I
      K17481 MYO16; myosin XVI
      K04650 NCOR1, N-CoR; nuclear receptor co-repressor 1
      K20872 NEK2; serine/threonine-protein kinase Nek2 [EC:2.7.11.1]
      K04572 NEFL, NF-L; neurofilament light polypeptide
      K17493 CAMSAP; calmodulin-regulated spectrin-associated protein
      K05742 SLC9A1, NHE1; solute carrier family 9 (sodium/hydrogen exchanger), member 1
      K10951 SLC12A2, NKCC1; solute carrier family 12 (sodium/potassium/chloride transporter), member 2
      K17583 NOM1; nucleolar MIF4G domain-containing protein 1
      K06088 OCLN; occludin
      K04256 OPN3; c-opsin
      K02607 ORC5; origin recognition complex subunit 5
      K04237 PARD3; partitioning defective protein 3
      K17584 PCIF1; mRNA (2'-O-methyladenosine-N6-)-methyltransferase [EC:2.1.1.62]
      K00850 pfkA, PFK; 6-phosphofructokinase 1 [EC:2.7.1.11]
      K17594 PHACTR; phosphatase and actin regulator
      K17586 PHRF1; PHD and RING finger domain-containing protein 1
      K06633 PKMYT; membrane-associated tyrosine- and threonine-specific cdc2-inhibitory kinase [EC:2.7.11.1]
      K16195 EIF2AK2; eukaryotic translation initiation factor 2-alpha kinase 2 [EC:2.7.11.1]
      K17587 TMEM225; transmembrane protein 225
      K17588 PREX2; phosphatidylinositol 3,4,5-trisphosphate-dependent Rac exchanger 2 protein
      K15375 PLCL1, PRIP; inactive phospholipase C-like protein 1
      K16498 PCDHD1; protocadherin delta 1
      K13219 SFPQ, PSF; splicing factor, proline- and glutamine-rich
      K06618 RB1; retinoblastoma-associated protein
      K17589 RB1CC1; RB1-inducible coiled-coil protein 1
      K13192 RBM26; RNA-binding protein 26
      K17590 CDCA2; cell division cycle-associated protein 2
      K17591 RIMBP2; RIMS-binding protein 2
      K16550 RPGRIP1L; protein fantom
      K14849 RRP1; ribosomal RNA-processing protein 1
      K04961 RYR1; ryanodine receptor 1
      K17592 SACS; sacsin
      K17593 ANKRD42, SARP; ankyrin repeat domain-containing protein 42
      K12866 WBP11, NPWBP; WW domain-binding protein 11
      K11648 SMARCB1, SNF5, INI1; SWI/SNF-related matrix-associated actin-dependent regulator of chromatin subfamily B member 1
      K13871 SLC7A14; solute carrier family 7 (cationic amino acid transporter), member 14
      K17595 SPATA2; spermatogenesis-associated protein 2
      K17596 SPOCD1; SPOC domain-containing protein 1
      K04703 SPRED; sprouty-related, EVH1 domain-containing protein
      K17482 SPZ1; spermatogenic leucine zipper protein 1
      K12900 SRSF10, FUSIP1; serine/arginine-rich splicing factor 10
      K17597 STAU; double-stranded RNA-binding protein Staufen
      K17598 SYTL; synaptotagmin-like protein
      K04380 MAPT, TAU; microtubule-associated protein tau
      K17599 TMEM132; transmembrane protein 132
      K12897 TRA2; transformer-2 protein
      K11796 TRPC4AP; Trpc4-associated protein
      K04968 TRPC5; transient receptor potential cation channel subfamily C member 5
      K07207 TSC2; tuberous sclerosis 2
      K16492 TSKS; testis-specific serine kinase substrate
      K17492 UBN; ubinuclein
      K08539 VDR, NR1I1; vitamin D3 receptor
      K17600 VPS54; vacuolar protein sorting-associated protein 54
      K17601 WDR81; WD repeat-containing protein 81
      K08867 WNK, PRKWNK; WNK lysine deficient protein kinase [EC:2.7.11.1]
      K17602 YLPM1; YLP motif-containing protein 1
      K10510 ZBTB38; zinc finger and BTB domain-containing protein 38
      K17603 ZFYVE1; zinc finger FYVE domain-containing protein 1
      K17604 ZSWIM3; zinc finger SWIM domain-containing protein 3
  Protein phosphatase-2 (PP2A)
    Catalytic subunits
      K04382 PPP2C; serine/threonine-protein phosphatase 2A catalytic subunit [EC:3.1.3.16]
    Regulatory subunits
      K03456 PPP2R1; serine/threonine-protein phosphatase 2A regulatory subunit A
      K04354 PPP2R2; serine/threonine-protein phosphatase 2A regulatory subunit B
      K11583 PPP2R3; serine/threonine-protein phosphatase 2A regulatory subunit B''
      K11584 PPP2R5; serine/threonine-protein phosphatase 2A regulatory subunit B'
    Other PP2-interacting proteins
      K17605 PPP2R4, PTPA; serine/threonine-protein phosphatase 2A activator
      K17606 IGBP1, TAP42; immunoglobulin-binding protein 1
      K17607 TIPRL, TIP41; type 2A phosphatase activator TIP41
      K17608 STRN1_3_4; striatin 1/3/4
      K27960 STRIP, FAR11; striatin-interacting protein
      K27961 MOB4; MOB-like protein phocein
      K27968 CTTNBP2; cortactin-binding protein 2
      K27962 CTTNBP2NL; CTTNBP2 N-terminal-like protein
      K27963 SLMAP; sarcolemmal membrane-associated protein
      K12656 SIKE; suppressor of IKK-epsilon
      K17609 NXN; nucleoredoxin [EC:1.8.1.8]
      K18203 LCMT1; [phosphatase 2A protein]-leucine-carboxy methyltransferase [EC:2.1.1.233]
      K27491 ENSA, ARPP19; endosulfine family protein
  Calcineurin (PPP3/ PP2B)
    Catalytic subunits
      K04348 PPP3C, CNA; serine/threonine-protein phosphatase 2B catalytic subunit [EC:3.1.3.16]
      K21814 CPPED1; serine/threonine-protein phosphatase CPPED1 [EC:3.1.3.16]
    Regulatory subunits
      K06268 PPP3R, CNB; serine/threonine-protein phosphatase 2B regulatory subunit
      K02183 CALM; calmodulin
      K17610 CHP, CHP1; calcineurin B homologous protein 1
      K17611 CHP2; calcineurin B homologous protein 2
      K17612 TESC, CHP3; calcineurin B homologous protein 3
    Other calcineurin-interacting proteins
      K17613 CABIN1; calcineurin-binding protein cabin-1
      K16522 AKAP5; A-kinase anchor protein 5
      K09574 FKBP8; FK506-binding protein 8 [EC:5.2.1.8]
  Protein phosphatase-4
    Catalytic subunits
      K15423 PPP4C; serine/threonine-protein phosphatase 4 catalytic subunit [EC:3.1.3.16]
    Regulatory subunits
      K15424 PPP4R1; serine/threonine-protein phosphatase 4 regulatory subunit 1
      K15425 PPP4R2; serine/threonine-protein phosphatase 4 regulatory subunit 2
      K17491 SMEK, PPP4R3; protein phosphatase 4 regulatory subunit 3
      K15426 PPP4R4; serine/threonine-protein phosphatase 4 regulatory subunit 4
  Protein phosphatase-5
    Catalytic subunits
      K04460 PPP5C; serine/threonine-protein phosphatase 5 [EC:3.1.3.16]
    PP5-interacting proteins
      K03350 APC3, CDC27; anaphase-promoting complex subunit 3
      K03353 APC6, CDC16; anaphase-promoting complex subunit 6
      K04079 HSP90A, htpG; molecular chaperone HtpG
      K03283 HSPA1_6_8; heat shock 70kDa protein 1/6/8
  Protein phosphatase-6
    Catalytic subunits
      K15498 PPP6C; serine/threonine-protein phosphatase 6 catalytic subunit [EC:3.1.3.16]
      K15427 SIT4, PPH1; serine/threonine-protein phosphatase PP1-1 [EC:3.1.3.16]
      K17615 PPG1; serine/threonine-protein phosphatase PPG1 [EC:3.1.3.16]
    Regulatory subunits
      K15499 PPP6R1, SAPS1; serine/threonine-protein phosphatase 6 regulatory subunit 1
      K15500 PPP6R2, SAPS2; serine/threonine-protein phosphatase 6 regulatory subunit 2
      K15501 PPP6R3, SAPS3; serine/threonine-protein phosphatase 6 regulatory subunit 3
      K15502 ANKRD28; serine/threonine-protein phosphatase 6 regulatory ankyrin repeat subunit A
      K15503 ANKRD44; serine/threonine-protein phosphatase 6 regulatory ankyrin repeat subunit B
      K15504 ANKRD52; serine/threonine-protein phosphatase 6 regulatory ankyrin repeat subunit C
  PPEF/PP7 protein phosphatases
    K13807 PPEF, PPP7C; serine/threonine-protein phosphatase with EF-hands [EC:3.1.3.16]
Mg2+- or Mn2+- dependent protein phosphatases (PPMs)
  PPM1 phosphatases (PP2C)
    K04457 PPM1A, PP2CA; protein phosphatase 1A [EC:3.1.3.16]
    K04461 PPM1B, PP2CB; protein phosphatase 1B [EC:3.1.3.16]
    K17499 PPM1G, PP2CG; protein phosphatase 1G [EC:3.1.3.16]
    K17500 ILKAP; integrin-linked kinase-associated serine/threonine phosphatase 2C [EC:3.1.3.16]
    K10147 PPM1D, WIP1; protein phosphatase 1D [EC:3.1.3.16]
    K17501 PPM1E, POPX1; protein phosphatase 1E [EC:3.1.3.16]
    K17502 PPM1F, POPX2; protein phosphatase 1F [EC:3.1.3.16]
    K17503 PPM1H, ARHCL1; protein phosphatase 1H [EC:3.1.3.16]
    K17504 PPM1J, PP2CZ; protein phosphatase 1J [EC:3.1.3.16]
    K17505 PPM1K, PP2CM; protein phosphatase 1K [EC:3.1.3.16]
    K17506 PPM1L, PP2CE; protein phosphatase 1L [EC:3.1.3.16]
    K17507 PPM1M, PP2CE; protein phosphatase 1M [EC:3.1.3.16]
    K19790 PPM1N; protein phosphatase 1N [EC:3.1.3.16]
    K16340 PHLPP; PH domain and leucine-rich repeat-containing protein phosphatase [EC:3.1.3.16]
    K19704 PTC1; protein phosphatase PTC1 [EC:3.1.3.16]
    K14803 PTC2_3; protein phosphatase PTC2/3 [EC:3.1.3.16]
    K19705 PTC4; protein phosphatase PTC4 [EC:3.1.3.16]
    K19708 PTC6, AUP1; protein phosphatase PTC6 [EC:3.1.3.16 3.1.3.43]
    K17508 PTC7, PPTC7; protein phosphatase PTC7 [EC:3.1.3.16]
    K14497 PP2C; protein phosphatase 2C [EC:3.1.3.16]
    K28965 PP2C; plant PP2C phosphatase [EC:3.1.3.16]
    K20074 prpC, phpP; PPM family protein phosphatase [EC:3.1.3.16]
  Pyruvate dehydrogenase phosphatases
    Catalytic subunit
      K01102 PDP; pyruvate dehydrogenase phosphatase [EC:3.1.3.43]
      K19708 PTC6, AUP1; protein phosphatase PTC6 [EC:3.1.3.16 3.1.3.43]
    Regulatory subunit
      K17509 PDPR; pyruvate dehydrogenase phosphatase regulatory subunit

## Protein tyrosine phosphatases (PTPs)
Class I PTPs (Classical)
  Receptor PTPs
    K18032 PTPRA; receptor-type tyrosine-protein phosphatase A [EC:3.1.3.48]
    K05694 PTPRB, PTPB; receptor-type tyrosine-protein phosphatase beta [EC:3.1.3.48]
    K06478 PTPRC, CD45; receptor-type tyrosine-protein phosphatase C [EC:3.1.3.48]
    K06777 PTPRD; receptor-type tyrosine-protein phosphatase delta [EC:3.1.3.48]
    K18033 PTPRE; receptor-type tyrosine-protein phosphatase epsilon [EC:3.1.3.48]
    K05695 PTPRF, LAR; receptor-type tyrosine-protein phosphatase F [EC:3.1.3.48]
    K16667 PTPRG; receptor-type tyrosine-protein phosphatase gamma [EC:3.1.3.48]
    K18034 PTPRH, SAP1; receptor-type tyrosine-protein phosphatase H [EC:3.1.3.48]
    K05698 PTPRJ, DEP1, CD148; receptor-type tyrosine-protein phosphatase eta [EC:3.1.3.48]
    K06776 PTPRK; receptor-type tyrosine-protein phosphatase kappa [EC:3.1.3.48]
    K05693 PTPRM; receptor-type tyrosine-protein phosphatase mu [EC:3.1.3.48]
    K07817 PTPRN; receptor-type tyrosine-protein phosphatase N [EC:3.1.3.48]
    K18035 PTPRO; receptor-type tyrosine-protein phosphatase O [EC:3.1.3.48]
    K16910 PTPRQ; receptor-type tyrosine-protein phosphatase Q [EC:3.1.3.48]
    K04458 PTPRR; receptor-type tyrosine-protein phosphatase R [EC:3.1.3.48]
    K06778 PTPRS; receptor-type tyrosine-protein phosphatase S [EC:3.1.3.48]
    K13297 PTPRT; receptor-type tyrosine-protein phosphatase T [EC:3.1.3.48]
    K16662 PTPRU; receptor-type tyrosine-protein phosphatase U [EC:3.1.3.48]
    K18036 PTPRV, ESP; receptor-type tyrosine-protein phosphatase V [EC:3.1.3.48]
    K08114 PTPRZ; receptor-type tyrosine-protein phosphatase zeta [EC:3.1.3.48]
  Non-receptor PTPs
    K05696 PTPN1, PTP1B; tyrosine-protein phosphatase non-receptor type 1 [EC:3.1.3.48]
    K18026 PTPN2, PTPT; tyrosine-protein phosphatase non-receptor type 2 [EC:3.1.3.48]
    K18027 PTPN3, PTPH1; tyrosine-protein phosphatase non-receptor type 3 [EC:3.1.3.48]
    K18037 PTPN4, MEG; tyrosine-protein phosphatase non-receptor type 4 [EC:3.1.3.48]
    K18018 PTPN5; tyrosine-protein phosphatase non-receptor type 5 [EC:3.1.3.48]
    K05697 PTPN6, SHP1; tyrosine-protein phosphatase non-receptor type 6 [EC:3.1.3.48]
    K18019 PTPN7; tyrosine-protein phosphatase non-receptor type 7 [EC:3.1.3.48]
    K18038 PTPN9, MEG2; tyrosine-protein phosphatase non-receptor type 9 [EC:3.1.3.48]
    K07293 PTPN11, SHP2; tyrosine-protein phosphatase non-receptor type 11 [EC:3.1.3.48]
    K18024 PTPN12_18_22; tyrosine-protein phosphatase non-receptor type 12/18/22 [EC:3.1.3.48]
    K02374 PTPN13, FAP-1; tyrosine-protein phosphatase non-receptor type 13
    K18025 PTPN14_21; tyrosine-protein phosphatase non-receptor type 14/21 [EC:3.1.3.48]
    K18039 PTPN20; tyrosine-protein phosphatase non-receptor type 20 [EC:3.1.3.48]
    K18040 PTPN23; tyrosine-protein phosphatase non-receptor type 23 [EC:3.1.3.48]
    K20220 PTP-ER; tyrosine-protein phosphatase ERK [EC:3.1.3.48]
    K19806 PTP2_3; tyrosine-protein phosphatase 2/3 [EC:3.1.3.48]
Class I PTPs (Dual specificity phosphatases)
  MAPK phosphatases
    K21278 DUSP1; dual specificity protein phosphatase 1 [EC:3.1.3.16 3.1.3.48]
    K04459 DUSP2S, MKP; dual specificity protein phosphatase [EC:3.1.3.16 3.1.3.48]
    K21946 DUSP6; dual specificity protein phosphatase 6 [EC:3.1.3.16 3.1.3.48]
    K18498 DUSP9, MKP4; dual specificity protein phosphatase 9 [EC:3.1.3.16 3.1.3.48]
    K20216 DUSP10; dual specificity protein phosphatase 10 [EC:3.1.3.16 3.1.3.48]
    K11240 MSG5; tyrosine-protein phosphatase MSG5 [EC:3.1.3.48]
    K19812 SDP1; dual-specificity protein phosphatase SDP1 [EC:3.1.3.48]
  Slingshots
    K05766 SSH; protein phosphatase slingshot [EC:3.1.3.16 3.1.3.48]
  Phosphatase of regenerating liver (PRL)
    K18041 PTP4A; protein tyrosine phosphatase type IVA [EC:3.1.3.48]
  Atypical DSPs
    K17614 DUSP3, VHR; dual specificity protein phosphatase 3 [EC:3.1.3.16 3.1.3.48]
    K14819 DUSP12, YVH1; dual specificity phosphatase 12 [EC:3.1.3.16 3.1.3.48]
    K14165 K14165; atypical dual specificity phosphatase [EC:3.1.3.16 3.1.3.48]
    K18042 STYX; serine/threonine/tyrosine-interacting protein
    K20551 MKP2; dual specificity protein phosphatase 1B [EC:3.1.3.16 3.1.3.48]
    K18043 OCA1; tyrosine-protein phosphatase OCA1 [EC:3.1.3.48]
    K18044 OCA2; tyrosine-protein phosphatase-like protein OCA2
    K18045 SIW14, OCA3; tyrosine-protein phosphatase SIW14 [EC:3.1.3.48]
    K18046 OCA6; tyrosine-protein phosphatase OCA6 [EC:3.1.3.48]
  CDC14
    K06639 CDC14; cell division cycle 14 [EC:3.1.3.16 3.1.3.48]
    K14167 CDKN3, KAP; cyclin-dependent kinase inhibitor 3 [EC:3.1.3.16 3.1.3.48]
    K18078 PTPDC1; protein tyrosine phosphatase domain-containing protein 1 [EC:3.1.3.-]
  Phosphatase and Tensin homologs (PTEN)
    K01110 PTEN; phosphatidylinositol-3,4,5-trisphosphate 3-phosphatase and dual-specificity protein phosphatase PTEN [EC:3.1.3.16 3.1.3.48 3.1.3.67]
    K18079 TPTE, TPIP; PTEN homologous phosphatase
    K18080 TNS; tensin
  Myotubularins
    K01108 MTM1; myotubularin [EC:3.1.3.64 3.1.3.95]
    K18081 MTMR1_2; myotubularin-related protein 1/2 [EC:3.1.3.64 3.1.3.95]
    K18082 MTMR3_4, ZFYVE10_11; myotubularin-related protein 3/4 [EC:3.1.3.48 3.1.3.64 3.1.3.95]
    K18061 SBF1_2, MTMR5_13; myotubularin-related protein 5/13
    K18083 MTMR6_7_8; myotubularin-related protein 6/7/8 [EC:3.1.3.64 3.1.3.95]
    K18084 MTMR9; myotubularin-related protein 9
    K18085 MTMR10_11_12; myotubularin-related protein 10/11/12
    K18086 MTMR14; myotubularin-related protein 14 [EC:3.1.3.64 3.1.3.95]
  Suppressors of T-cell receptor signaling
    K18993 UBASH3, STS; ubiquitin-associated and SH3 domain-containing protein [EC:3.1.3.48]
Class II PTPs
  Low molecular weight PTPs (LMWPTPs)
    K14394 ACP1; low molecular weight phosphotyrosine protein phosphatase [EC:3.1.3.2 3.1.3.48]
Class III PTPs
  CDC25s
    K06645 CDC25A; M-phase inducer phosphatase 1 [EC:3.1.3.48]
    K05866 CDC25B; M-phase inducer phosphatase 2 [EC:3.1.3.48]
    K05867 CDC25C; M-phase inducer phosphatase 3 [EC:3.1.3.48]
    K18065 CDC25; Cdc25 family phosphatase [EC:3.1.3.48 1.20.4.1]
    K02555 MIH1; M-phase inducer tyrosine phosphatase [EC:3.1.3.48]

## HAD phosphatases
Fcp/Scp phosphatases
  K15732 CTDP1, FCP1; RNA polymerase II subunit A C-terminal domain phosphatase [EC:3.1.3.16]
  K15731 CTDSP; carboxy-terminal domain RNA polymerase II polypeptide A small phosphatase [EC:3.1.3.16]
  K17616 CTDSPL2; CTD small phosphatase-like protein 2 [EC:3.1.3.-]
  K17617 CTDNEP1, DULLARD, NEM1; CTD nuclear envelope phosphatase 1 [EC:3.1.3.16]
  K18998 CPL1_2; RNA polymerase II C-terminal domain phosphatase-like 1/2 [EC:3.1.3.16]
  K18999 CPL3_4; RNA polymerase II C-terminal domain phosphatase-like 3/4 [EC:3.1.3.16]
  K17618 UBLCP1; ubiquitin-like domain-containing CTD phosphatase 1 [EC:3.1.3.16]
  K20827 RPAP2; RNA polymerase II-associated protein 2 [EC:3.1.3.16]
MDP-1
  K17619 MDP1; magnesium-dependent phosphatase 1 [EC:3.1.3.48 3.1.3.-]
EYAs
  K15616 EYA1; eyes absent homolog 1 [EC:3.1.3.48]
  K17620 EYA2; eyes absent homolog 2 [EC:3.1.3.48]
  K17621 EYA3; eyes absent homolog 3 [EC:3.1.3.48]
  K17622 EYA4; eyes absent homolog 4 [EC:3.1.3.48]
Other HAD phosphatases
  K07758 PDXP; pyridoxal phosphatase [EC:3.1.3.74]
  K19269 PGP, PGLP; phosphoglycolate phosphatase [EC:3.1.3.18 3.1.3.48]
  K08073 PNKP; bifunctional polynucleotide phosphatase/kinase [EC:3.1.3.32 2.7.1.78]
  K08726 EPHX2; soluble epoxide hydrolase / lipid-phosphate phosphatase [EC:3.3.2.10 3.1.3.76]
  K01079 serB, PSPH; phosphoserine phosphatase [EC:3.1.3.3]
  K06124 PHOSPHO1; phosphoethanolamine/phosphocholine phosphatase [EC:3.1.3.75]
  K13248 PHOSPHO2; pyridoxal phosphate phosphatase PHOSPHO2 [EC:3.1.3.74]
  K17623 PUDP, HDHD1; pseudouridine 5'-phosphatase [EC:3.1.3.96]
  K01097 NANP; N-acylneuraminate-9-phosphatase [EC:3.1.3.29]
  K11725 LHPP; phospholysine phosphohistidine inorganic pyrophosphate phosphatase [EC:3.6.1.1 3.1.3.-]
  K15728 LPIN; phosphatidate phosphatase LPIN [EC:3.1.3.4]
  K28853 ybhA; pyridoxal phosphatase [EC:3.1.3.74]
  K28854 yigL; sugar-phosphatase / pyridoxal phosphatase [EC:3.1.3.23 3.1.3.74]
  K21830 pchP; phosphoethanolamine/phosphocholine phosphatase [EC:3.1.3.75]
